TIE1 (tyrosine kinase with immunoglobulin-like and EGF-like domains 1)
Signalling relations curated in SPIKE. Organism: Homo sapiens.

- Member of: RTKs (family)
- Upstream: HHEX regulates (effect not stated) TIE1 by transcription regulation [Nakagawa 2003, PMID 12588764]
- Interacts with: PTPN11 (IP) [PMID 16189514]; PTPRJ [PMID 19167335]; PTPRG [PMID 19167335]; PTPRC [PMID 19167335]